Pathway: ethanolamine degradation
Organism: Pseudomonas paraeruginosa (strain DSM 24068 / PA7) (Pseudomonas aeruginosa (strain PA7))

Class: Amine and polyamine degradation

Member: Ethanolamine ammonia-lyase small subunit, gene eutC (PSPA7_1081), UniProt A6V082, EC 4.3.1.7
  ethanolamine = acetaldehyde + NH4(+) [RHEA:15313]
  Cofactors: adenosylcob(III)alamin
  Location: Bacterial microcompartment
  Evidence for the pathway: by sequence model
